# 7-dimethylallyltryptophan synthase
EC 2.5.1.80
Class: Transferases > Transferring alkyl or aryl groups, other than methyl groups > Transferring alkyl or aryl groups, other than methyl groups (only sub-subclass identified to date)
Systematic name: prenyl-diphosphate:L-tryptophan 7-prenyltransferase
Also called: 7-DMATS; dimethylallyl-diphosphate:L-tryptophan 7-dimethylallyltransferase

Reaction:
* prenyl diphosphate + L-tryptophan = diphosphate + 7-prenyl-L-tryptophan

Reactions in KEGG:
* Dimethylallyl diphosphate + L-Tryptophan <=> Diphosphate + 7-(3-Methylbut-2-enyl)-L-tryptophan (R09638)

Substrates:
* prenyl diphosphate; L-tryptophan

Products:
* diphosphate; 7-prenyl-L-tryptophan

Comment:
* This enzyme is more flexible towards the aromatic substrate than EC 2.5.1.34 (4-dimethylallyltryptophan synthase), but similar to that enzyme, accepts only prenyl diphosphate as the prenyl donor.

Orthologs:
* tryptophan 7-dimethylallyltransferase (K14131)

History:
* EC 2.5.1.80 created 2010

References:
* Kremer A and Li SM. Potential of a 7-dimethylallyltryptophan synthase as a tool for production of prenylated indole derivatives. Appl Microbiol Biotechnol 79:951-61 (2008) PMID:18481055
* Kremer A et al. A 7-dimethylallyltryptophan synthase from Aspergillus fumigatus: overproduction, purification and biochemical characterization. Microbiology 153:3409-16 (2007) PMID:17906140
